RHEA:21256: 3-phosphoshikimate 1-carboxyvinyltransferase (part 3 of 4)

Enzyme classification: EC 2.5.1.19, 3-phosphoshikimate 1-carboxyvinyltransferase
Equation: 3-phosphoshikimate + phosphoenolpyruvate = 5-O-(1-carboxyvinyl)-3-phosphoshikimate + phosphate
Left side:
- 3-phosphoshikimate [3-phosphonatoshikimate(3−)]: CHEBI:145989; formula C7H8O8P, charge -3; SMILES O=C([O-])C1=C[C@@H](OP(=O)([O-])[O-])[C@@H](O)[C@H](O)C1
- phosphoenolpyruvate [phosphonatoenolpyruvate]: CHEBI:58702; formula C3H2O6P, charge -3; SMILES C=C(OP(=O)([O-])[O-])C(=O)[O-]
Right side:
- 5-O-(1-carboxyvinyl)-3-phosphoshikimate [5-O-(1-carboxylatovinyl)-3-phosphonatoshikimate]: CHEBI:57701; formula C10H9O10P, charge -4; SMILES C=C(O[C@@H]1CC(C(=O)[O-])=C[C@@H](OP(=O)([O-])[O-])[C@H]1O)C(=O)[O-]
- phosphate [hydrogenphosphate]: CHEBI:43474; formula HO4P, charge -2; SMILES O=P([O-])([O-])O
Reaction SMILES (left to right): O=C([O-])C1=C[C@@H](OP(=O)([O-])[O-])[C@@H](O)[C@H](O)C1.C=C(OP(=O)([O-])[O-])C(=O)[O-]>>C=C(O[C@@H]1CC(C(=O)[O-])=C[C@@H](OP(=O)([O-])[O-])[C@H]1O)C(=O)[O-].O=P([O-])([O-])O
Status: approved, chemically balanced.
Gene Ontology function: GO:0003866 3-phosphoshikimate 1-carboxyvinyltransferase activity
Cross-references: EcoCyc 2.5.1.19-RXN; MetaCyc 2.5.1.19-RXN; KEGG R03460

- Methanococcus aeolicus (strain ATCC BAA-1280 / DSM 17508 / OCM 812 / Nankai-3): aroA, 3-phosphoshikimate 1-carboxyvinyltransferase (A6UTB9; physiological direction left-to-right; by sequence model)
- Methanococcus maripaludis (strain C5 / ATCC BAA-1333): aroA, 3-phosphoshikimate 1-carboxyvinyltransferase (A4FWX2; physiological direction left-to-right; by sequence model)
- Methanococcus maripaludis (strain C6 / ATCC BAA-1332): aroA, 3-phosphoshikimate 1-carboxyvinyltransferase (A9AAA7; physiological direction left-to-right; by sequence model)
- Methanococcus maripaludis (strain C7 / ATCC BAA-1331): aroA, 3-phosphoshikimate 1-carboxyvinyltransferase (A6VGE5; physiological direction left-to-right; by sequence model)
- Methanococcus maripaludis (strain DSM 14266 / JCM 13030 / NBRC 101832 / S2 / LL): aroA, 3-phosphoshikimate 1-carboxyvinyltransferase (Q6LXY8; physiological direction left-to-right; by sequence model)
- Methanococcus vannielii (strain ATCC 35089 / DSM 1224 / JCM 13029 / OCM 148 / SB): aroA, 3-phosphoshikimate 1-carboxyvinyltransferase (A6UPK5; physiological direction left-to-right; by sequence model)
- Methanocorpusculum labreanum (strain ATCC 43576 / DSM 4855 / Z): aroA, 3-phosphoshikimate 1-carboxyvinyltransferase (A2SU05; physiological direction left-to-right; by sequence model)
- Methanoculleus marisnigri (strain ATCC 35101 / DSM 1498 / JR1): aroA, 3-phosphoshikimate 1-carboxyvinyltransferase (A3CV28; physiological direction left-to-right; by sequence model)
- Methanopyrus kandleri (strain AV19 / DSM 6324 / JCM 9639 / NBRC 100938): aroA, 3-phosphoshikimate 1-carboxyvinyltransferase (Q8TXN4; physiological direction left-to-right; by sequence model)
- Methanoregula boonei (strain DSM 21154 / JCM 14090 / 6A8): aroA, 3-phosphoshikimate 1-carboxyvinyltransferase (A7I8L8; physiological direction left-to-right; by sequence model)
- Methanosarcina acetivorans (strain ATCC 35395 / DSM 2834 / JCM 12185 / C2A): aroA, 3-phosphoshikimate 1-carboxyvinyltransferase (Q8THH3; physiological direction left-to-right; by sequence model)
- Methanosarcina mazei (strain ATCC BAA-159 / DSM 3647 / Goe1 / Go1 / JCM 11833 / OCM 88) (Methanosarcina frisia): aroA, 3-phosphoshikimate 1-carboxyvinyltransferase (Q8PXI0; physiological direction left-to-right; by sequence model)
- Methanosphaera stadtmanae (strain ATCC 43021 / DSM 3091 / JCM 11832 / MCB-3): aroA, 3-phosphoshikimate 1-carboxyvinyltransferase (Q2NH05; physiological direction left-to-right; by sequence model)
- Methanosphaerula palustris (strain ATCC BAA-1556 / DSM 19958 / E1-9c): aroA, 3-phosphoshikimate 1-carboxyvinyltransferase (B8GF70; physiological direction left-to-right; by sequence model)
- Methanospirillum hungatei JF-1 (strain ATCC 27890 / DSM 864 / NBRC 100397 / JF-1): aroA, 3-phosphoshikimate 1-carboxyvinyltransferase (Q2FQ54; physiological direction left-to-right; by sequence model)
- Methanothermobacter thermautotrophicus (strain ATCC 29096 / DSM 1053 / JCM 10044 / NBRC 100330 / Delta H) (Methanobacterium thermoautotrophicum): aroA, 3-phosphoshikimate 1-carboxyvinyltransferase (O26860; physiological direction left-to-right; by sequence model)
- Methanothrix thermoacetophila (strain DSM 6194 / JCM 14653 / NBRC 101360 / PT) (Methanosaeta thermophila): aroA, 3-phosphoshikimate 1-carboxyvinyltransferase (A0B7Z0; physiological direction left-to-right; by sequence model)
- Methylobacterium radiotolerans (strain ATCC 27329 / DSM 1819 / JCM 2831 / NBRC 15690 / NCIMB 10815 / 0-1): aroA, 3-phosphoshikimate 1-carboxyvinyltransferase (B1M0N9; physiological direction left-to-right; by sequence model)
- Methylobacterium sp. (strain 4-46): aroA, 3-phosphoshikimate 1-carboxyvinyltransferase (B0UC54; physiological direction left-to-right; by sequence model)
- Methylococcus capsulatus (strain ATCC 33009 / NCIMB 11132 / Bath): aroA, 3-phosphoshikimate 1-carboxyvinyltransferase (Q608S5; physiological direction left-to-right; by sequence model)
- Methylorubrum extorquens (strain CM4 / NCIMB 13688) (Methylobacterium extorquens): aroA, 3-phosphoshikimate 1-carboxyvinyltransferase (B7KZL6; physiological direction left-to-right; by sequence model)
- Methylorubrum populi (strain ATCC BAA-705 / NCIMB 13946 / BJ001) (Methylobacterium populi): aroA, 3-phosphoshikimate 1-carboxyvinyltransferase (B1ZLG6; physiological direction left-to-right; by sequence model)
- Mycobacterium bovis (strain ATCC BAA-935 / AF2122/97): aroA, 3-phosphoshikimate 1-carboxyvinyltransferase (Q7TWY4; physiological direction left-to-right; by sequence model)
- Mycobacterium bovis (strain BCG / Tokyo 172 / ATCC 35737 / TMC 1019): aroA, 3-phosphoshikimate 1-carboxyvinyltransferase (C1AH01; physiological direction left-to-right; by sequence model)
- Mycobacterium leprae (strain TN): aroA, 3-phosphoshikimate 1-carboxyvinyltransferase (Q9CCI3; physiological direction left-to-right; by sequence model)
- Mycobacterium marinum (strain ATCC BAA-535 / M): aroA, 3-phosphoshikimate 1-carboxyvinyltransferase (B2HES1; physiological direction left-to-right; by sequence model)
- Mycobacterium sp. (strain JLS): aroA, 3-phosphoshikimate 1-carboxyvinyltransferase (A3PWC1; physiological direction left-to-right; by sequence model)
- Mycobacterium sp. (strain KMS): aroA, 3-phosphoshikimate 1-carboxyvinyltransferase (A1UCN4; physiological direction left-to-right; by sequence model)
- Mycobacterium sp. (strain MCS): aroA, 3-phosphoshikimate 1-carboxyvinyltransferase (Q1BCB0; physiological direction left-to-right; by sequence model)
- Mycobacterium tuberculosis (strain ATCC 25177 / H37Ra): aroA, 3-phosphoshikimate 1-carboxyvinyltransferase (A5U7Q1; physiological direction left-to-right; by sequence model)
- Mycobacterium tuberculosis (strain CDC 1551 / Oshkosh): aroA, 3-phosphoshikimate 1-carboxyvinyltransferase (P9WPY4; physiological direction left-to-right; by sequence model)
- Mycobacterium ulcerans (strain Agy99): aroA, 3-phosphoshikimate 1-carboxyvinyltransferase (A0PRD3; physiological direction left-to-right; by sequence model)
- Mycolicibacterium gilvum (strain PYR-GCK) (Mycobacterium gilvum (strain PYR-GCK)): aroA, 3-phosphoshikimate 1-carboxyvinyltransferase (A4TFB8; physiological direction left-to-right; by sequence model)
- Mycolicibacterium paratuberculosis (strain ATCC BAA-968 / K-10) (Mycobacterium paratuberculosis): aroA, 3-phosphoshikimate 1-carboxyvinyltransferase (Q73UN2; physiological direction left-to-right; by sequence model)
- Mycolicibacterium vanbaalenii (strain DSM 7251 / JCM 13017 / BCRC 16820 / KCTC 9966 / NRRL B-24157 / PYR-1) (Mycobacterium vanbaalenii): aroA, 3-phosphoshikimate 1-carboxyvinyltransferase (A1T5Z3; physiological direction left-to-right; by sequence model)
- Mycosarcoma maydis (Corn smut fungus) (Ustilago maydis): UMAG_03607, Pentafunctional AROM polypeptide (Q4P8F6; by sequence model)
- Natronomonas pharaonis (strain ATCC 35678 / DSM 2160 / CIP 103997 / JCM 8858 / NBRC 14720 / NCIMB 2260 / Gabara) (Halobacterium pharaonis): aroA, 3-phosphoshikimate 1-carboxyvinyltransferase (Q3IQG6; physiological direction left-to-right; by sequence model)
- Neisseria gonorrhoeae (strain ATCC 700825 / FA 1090): aroA, 3-phosphoshikimate 1-carboxyvinyltransferase (Q5F889; physiological direction left-to-right; by sequence model)
- Neisseria gonorrhoeae (strain NCCP11945): aroA, 3-phosphoshikimate 1-carboxyvinyltransferase (B4RL93; physiological direction left-to-right; by sequence model)
- Neisseria meningitidis serogroup A / serotype 4A (strain DSM 15465 / Z2491): aroA, 3-phosphoshikimate 1-carboxyvinyltransferase (Q9JTT3; physiological direction left-to-right; by sequence model)
- Neisseria meningitidis serogroup B (strain ATCC BAA-335 / MC58): aroA, 3-phosphoshikimate 1-carboxyvinyltransferase (Q9JYU1; physiological direction left-to-right; by sequence model)
- Neisseria meningitidis serogroup C / serotype 2a (strain ATCC 700532 / DSM 15464 / FAM18): aroA, 3-phosphoshikimate 1-carboxyvinyltransferase (A1KUN6; physiological direction left-to-right; by sequence model)
- Neurospora crassa (strain ATCC 24698 / 74-OR23-1A / CBS 708.71 / DSM 1257 / FGSC 987): aro-1, Pentafunctional AROM polypeptide (Q8X071; by sequence model)
- Nicotiana tabacum (Common tobacco): EPSPS-2, 3-phosphoshikimate 1-carboxyvinyltransferase 2 (P23281; physiological direction left-to-right; by similarity); EPSPS-1, 3-phosphoshikimate 1-carboxyvinyltransferase 1, chloroplastic (P23981; physiological direction left-to-right; by similarity)
- Nitratiruptor sp. (strain SB155-2): aroA, 3-phosphoshikimate 1-carboxyvinyltransferase (A6Q2R6; physiological direction left-to-right; by sequence model)
- Nitrobacter hamburgensis (strain DSM 10229 / NCIMB 13809 / X14): aroA, 3-phosphoshikimate 1-carboxyvinyltransferase (Q1QRT1; physiological direction left-to-right; by sequence model)
- Nitrobacter winogradskyi (strain ATCC 25391 / DSM 10237 / CIP 104748 / NCIMB 11846 / Nb-255): aroA, 3-phosphoshikimate 1-carboxyvinyltransferase (Q3SW64; physiological direction left-to-right; by sequence model)
- Nitrosococcus oceani (strain ATCC 19707 / BCRC 17464 / JCM 30415 / NCIMB 11848 / C-107): aroA, 3-phosphoshikimate 1-carboxyvinyltransferase (Q3JEN6; physiological direction left-to-right; by sequence model)
- Nitrosomonas europaea (strain ATCC 19718 / CIP 103999 / KCTC 2705 / NBRC 14298): aroA, 3-phosphoshikimate 1-carboxyvinyltransferase (Q82TD4; physiological direction left-to-right; by sequence model)
- Nitrosomonas eutropha (strain DSM 101675 / C91 / Nm57): aroA, 3-phosphoshikimate 1-carboxyvinyltransferase (Q0AIZ5; physiological direction left-to-right; by sequence model)
- Nitrosopumilus maritimus (strain SCM1): aroA, 3-phosphoshikimate 1-carboxyvinyltransferase (A9A231; physiological direction left-to-right; by sequence model)
- Nostoc punctiforme (strain ATCC 29133 / PCC 73102): aroA, 3-phosphoshikimate 1-carboxyvinyltransferase (B2IYE4; physiological direction left-to-right; by sequence model)
- Nostoc sp. (strain PCC 7120 / SAG 25.82 / UTEX 2576): aroA, 3-phosphoshikimate 1-carboxyvinyltransferase (Q8YMB5; physiological direction left-to-right; by sequence model)
- Novosphingobium aromaticivorans (strain ATCC 700278 / DSM 12444 / CCUG 56034 / CIP 105152 / NBRC 16084 / F199): aroA, 3-phosphoshikimate 1-carboxyvinyltransferase (Q2G8Q3; physiological direction left-to-right; by sequence model)
- Oceanobacillus iheyensis (strain DSM 14371 / CIP 107618 / JCM 11309 / KCTC 3954 / HTE831): aroA, 3-phosphoshikimate 1-carboxyvinyltransferase (Q8EQC1; physiological direction left-to-right; by sequence model)
- Oenococcus oeni (strain ATCC BAA-331 / PSU-1): aroA, 3-phosphoshikimate 1-carboxyvinyltransferase (Q04HC7; physiological direction left-to-right; by sequence model)
- Opitutus terrae (strain DSM 11246 / JCM 15787 / PB90-1): aroA, 3-phosphoshikimate 1-carboxyvinyltransferase (B1ZMW8; physiological direction left-to-right; by sequence model)
- Paraburkholderia phymatum (strain DSM 17167 / CIP 108236 / LMG 21445 / STM815) (Burkholderia phymatum): aroA, 3-phosphoshikimate 1-carboxyvinyltransferase (B2JF04; physiological direction left-to-right; by sequence model)
- Paraburkholderia phytofirmans (strain DSM 17436 / LMG 22146 / PsJN) (Burkholderia phytofirmans): aroA, 3-phosphoshikimate 1-carboxyvinyltransferase (B2T630; physiological direction left-to-right; by sequence model)
- Paraburkholderia xenovorans (strain LB400): aroA, 3-phosphoshikimate 1-carboxyvinyltransferase (Q13VC2; physiological direction left-to-right; by sequence model)
- Paracoccidioides brasiliensis (strain Pb03): PABG_02447, Pentafunctional AROM polypeptide (C0S433; by sequence model)
- Paracoccidioides brasiliensis (strain Pb18): PADG_00875, Pentafunctional AROM polypeptide (C1FYJ9; by sequence model)
- Paracoccidioides lutzii (strain ATCC MYA-826 / Pb01) (Paracoccidioides brasiliensis): PAAG_07102, Pentafunctional AROM polypeptide (C1H8L1; by sequence model)
- Paracoccus denitrificans (strain Pd 1222): aroA, 3-phosphoshikimate 1-carboxyvinyltransferase (A1B474; physiological direction left-to-right; by sequence model)
- Paramagnetospirillum magneticum (strain ATCC 700264 / AMB-1) (Magnetospirillum magneticum): aroA, 3-phosphoshikimate 1-carboxyvinyltransferase (Q2VZA8; physiological direction left-to-right; by sequence model)
- Parastagonospora nodorum (strain SN15 / ATCC MYA-4574 / FGSC 10173) (Glume blotch fungus) (Phaeosphaeria nodorum): SNOG_01444, Pentafunctional AROM polypeptide (Q0V3H0; by sequence model)
- Parasynechococcus marenigrum (strain WH8102): aroA, 3-phosphoshikimate 1-carboxyvinyltransferase (Q7U7H8; physiological direction left-to-right; by sequence model)
- Parvibaculum lavamentivorans (strain DS-1 / DSM 13023 / NCIMB 13966): aroA, 3-phosphoshikimate 1-carboxyvinyltransferase (A7HPE1; physiological direction left-to-right; by sequence model)
- Pasteurella multocida (strain Pm70): aroA, 3-phosphoshikimate 1-carboxyvinyltransferase (Q04570; physiological direction left-to-right; by sequence model)
- Pectobacterium atrosepticum (strain SCRI 1043 / ATCC BAA-672) (Erwinia carotovora subsp. atroseptica): aroA, 3-phosphoshikimate 1-carboxyvinyltransferase (Q6D401; physiological direction left-to-right; by sequence model)
- Pectobacterium carotovorum subsp. carotovorum (strain PC1): aroA, 3-phosphoshikimate 1-carboxyvinyltransferase (C6DF65; physiological direction left-to-right; by sequence model)
- Pelobacter propionicus (strain DSM 2379 / NBRC 103807 / OttBd1): aroA, 3-phosphoshikimate 1-carboxyvinyltransferase (A1ANP7; physiological direction left-to-right; by sequence model)
- Pelodictyon phaeoclathratiforme (strain DSM 5477 / BU-1): aroA, 3-phosphoshikimate 1-carboxyvinyltransferase (B4SFD3; physiological direction left-to-right; by sequence model)
- Pelotomaculum thermopropionicum (strain DSM 13744 / JCM 10971 / SI): aroA, 3-phosphoshikimate 1-carboxyvinyltransferase (A5D1R9; physiological direction left-to-right; by sequence model)
- Penicillium rubens (strain ATCC 28089 / DSM 1075 / NRRL 1951 / Wisconsin 54-1255) (Penicillium chrysogenum): aroM, Pentafunctional AROM polypeptide (B6HAA7; by sequence model)
- Persephonella marina (strain DSM 14350 / EX-H1): aroA, 3-phosphoshikimate 1-carboxyvinyltransferase (C0QS40; physiological direction left-to-right; by sequence model)
- Petrotoga mobilis (strain DSM 10674 / SJ95): aroA, 3-phosphoshikimate 1-carboxyvinyltransferase (A9BHP7; physiological direction left-to-right; by sequence model)
- Phenylobacterium zucineum (strain HLK1): aroA, 3-phosphoshikimate 1-carboxyvinyltransferase (B4RCK3; physiological direction left-to-right; by sequence model)
- Photobacterium damsela subsp. piscicida (Pasteurella piscicida): aroA, 3-phosphoshikimate 1-carboxyvinyltransferase (Q8VP65; physiological direction left-to-right; by sequence model)
- Photobacterium profundum (strain SS9): aroA, 3-phosphoshikimate 1-carboxyvinyltransferase (Q6LPE1; physiological direction left-to-right; by sequence model)
- Photorhabdus laumondii subsp. laumondii (strain DSM 15139 / CIP 105565 / TT01) (Photorhabdus luminescens subsp. laumondii): aroA, 3-phosphoshikimate 1-carboxyvinyltransferase (Q7N6D5; physiological direction left-to-right; by sequence model)
- Picrophilus torridus (strain ATCC 700027 / DSM 9790 / JCM 10055 / NBRC 100828 / KAW 2/3): aroA, 3-phosphoshikimate 1-carboxyvinyltransferase (Q6L1G5; physiological direction left-to-right; by sequence model)
- Pneumocystis carinii: arom, Pentafunctional AROM polypeptide (Q12659; by sequence model)
- Podospora anserina (strain S / ATCC MYA-4624 / DSM 980 / FGSC 10383) (Pleurage anserina): Pa_6_5280, Pentafunctional AROM polypeptide (B2B223; by sequence model)
- Prochlorococcus marinus (strain AS9601): aroA, 3-phosphoshikimate 1-carboxyvinyltransferase (A2BQ94; physiological direction left-to-right; by sequence model)
- Prochlorococcus marinus (strain MIT 9215): aroA, 3-phosphoshikimate 1-carboxyvinyltransferase (A8G3X9; physiological direction left-to-right; by sequence model)
- Prochlorococcus marinus (strain MIT 9301): aroA, 3-phosphoshikimate 1-carboxyvinyltransferase (A3PBY7; physiological direction left-to-right; by sequence model)
- Prochlorococcus marinus (strain MIT 9303): aroA, 3-phosphoshikimate 1-carboxyvinyltransferase (A2CAX1; physiological direction left-to-right; by sequence model)
- Prochlorococcus marinus (strain MIT 9312): aroA, 3-phosphoshikimate 1-carboxyvinyltransferase (Q31BS1; physiological direction left-to-right; by sequence model)
- Prochlorococcus marinus (strain MIT 9313): aroA, 3-phosphoshikimate 1-carboxyvinyltransferase (Q7V8F4; physiological direction left-to-right; by sequence model)
- Prochlorococcus marinus (strain MIT 9515): aroA, 3-phosphoshikimate 1-carboxyvinyltransferase (A2BVS6; physiological direction left-to-right; by sequence model)
- Prochlorococcus marinus (strain NATL2A): aroA, 3-phosphoshikimate 1-carboxyvinyltransferase (Q46LT7; physiological direction left-to-right; by sequence model)
- Prochlorococcus marinus subsp. pastoris (strain CCMP1986 / NIES-2087 / MED4): aroA, 3-phosphoshikimate 1-carboxyvinyltransferase (Q7V272; physiological direction left-to-right; by sequence model)
- Prosthecochloris aestuarii (strain DSM 271 / SK 413): aroA, 3-phosphoshikimate 1-carboxyvinyltransferase (B4S4Q8; physiological direction left-to-right; by sequence model)
- Proteus mirabilis (strain HI4320): aroA, 3-phosphoshikimate 1-carboxyvinyltransferase (B4ET25; physiological direction left-to-right; by sequence model)
- Pseudoalteromonas atlantica (strain T6c / ATCC BAA-1087): aroA, 3-phosphoshikimate 1-carboxyvinyltransferase (Q15T04; physiological direction left-to-right; by sequence model)
- Pseudoalteromonas translucida (strain TAC 125): aroA, 3-phosphoshikimate 1-carboxyvinyltransferase (Q3ILA2; physiological direction left-to-right; by sequence model)
- Pseudomonas savastanoi pv. phaseolicola (strain 1448A / Race 6) (Pseudomonas syringae pv. phaseolicola (strain 1448A / Race 6)): aroA, 3-phosphoshikimate 1-carboxyvinyltransferase (Q48N21; physiological direction left-to-right; by sequence model)
- Pseudomonas sp. (strain PG2982): aroA, 3-phosphoshikimate 1-carboxyvinyltransferase (P0A2Y4; physiological direction left-to-right; by sequence model)
- Pseudomonas syringae pv. syringae (strain B728a): aroA, 3-phosphoshikimate 1-carboxyvinyltransferase (Q4ZY26; physiological direction left-to-right; by sequence model)
- Pseudomonas syringae pv. tomato (strain ATCC BAA-871 / DC3000): aroA, 3-phosphoshikimate 1-carboxyvinyltransferase (Q888I3; physiological direction left-to-right; by sequence model)
- Psychromonas ingrahamii (strain DSM 17664 / CCUG 51855 / 37): aroA, 3-phosphoshikimate 1-carboxyvinyltransferase (A1STZ0; physiological direction left-to-right; by sequence model)
- Pyricularia oryzae (strain 70-15 / ATCC MYA-4617 / FGSC 8958) (Rice blast fungus) (Magnaporthe oryzae): MGG_01128, Pentafunctional AROM polypeptide (A4RD09; by sequence model)
- Pyrococcus abyssi (strain GE5 / Orsay): aroA, 3-phosphoshikimate 1-carboxyvinyltransferase (Q9V1H1; physiological direction left-to-right; by sequence model)
- Pyrococcus furiosus (strain ATCC 43587 / DSM 3638 / JCM 8422 / Vc1): aroA, 3-phosphoshikimate 1-carboxyvinyltransferase (Q8U0A0; physiological direction left-to-right; by sequence model)
- Ralstonia nicotianae (strain ATCC BAA-1114 / GMI1000) (Ralstonia solanacearum): aroA, 3-phosphoshikimate 1-carboxyvinyltransferase (Q8Y0Y6; physiological direction left-to-right; by sequence model)
- Ralstonia pickettii (strain 12J): aroA, 3-phosphoshikimate 1-carboxyvinyltransferase (B2U886; physiological direction left-to-right; by sequence model)
- Rhizobium etli (strain ATCC 51251 / DSM 11541 / JCM 21823 / NBRC 15573 / CFN 42): aroA, 3-phosphoshikimate 1-carboxyvinyltransferase (Q2KBU1; physiological direction left-to-right; by sequence model)
- Rhizobium etli (strain CIAT 652): aroA, 3-phosphoshikimate 1-carboxyvinyltransferase (B3PRH7; physiological direction left-to-right; by sequence model)
- Rhizobium johnstonii (strain DSM 114642 / LMG 32736 / 3841) (Rhizobium leguminosarum bv. viciae): aroA, 3-phosphoshikimate 1-carboxyvinyltransferase (Q1MN56; physiological direction left-to-right; by sequence model)
- Rhizobium leguminosarum bv. trifolii (strain WSM2304): aroA, 3-phosphoshikimate 1-carboxyvinyltransferase (B5ZS37; physiological direction left-to-right; by sequence model)
- Rhizobium meliloti (strain 1021) (Ensifer meliloti) (Sinorhizobium meliloti): aroA, 3-phosphoshikimate 1-carboxyvinyltransferase (Q92SV5; physiological direction left-to-right; by sequence model)
- Rhodococcus erythropolis (strain PR4 / NBRC 100887): aroA, 3-phosphoshikimate 1-carboxyvinyltransferase (C0ZX05; physiological direction left-to-right; by sequence model)
- Rhodococcus jostii (strain RHA1): aroA, 3-phosphoshikimate 1-carboxyvinyltransferase (Q0S2X1; physiological direction left-to-right; by sequence model)
- Rhodococcus opacus (strain B4): aroA, 3-phosphoshikimate 1-carboxyvinyltransferase (C1B1F1; physiological direction left-to-right; by sequence model)
- Rhodopseudomonas palustris (strain ATCC BAA-98 / CGA009): aroA, 3-phosphoshikimate 1-carboxyvinyltransferase (Q6NDP4; physiological direction left-to-right; by sequence model)
- Rhodopseudomonas palustris (strain BisA53): aroA, 3-phosphoshikimate 1-carboxyvinyltransferase (Q07UI1; physiological direction left-to-right; by sequence model)
- Rhodopseudomonas palustris (strain BisB5): aroA, 3-phosphoshikimate 1-carboxyvinyltransferase (Q13ER0; physiological direction left-to-right; by sequence model)
- Rhodopseudomonas palustris (strain HaA2): aroA, 3-phosphoshikimate 1-carboxyvinyltransferase (Q2J2F6; physiological direction left-to-right; by sequence model)
- Rhodopseudomonas palustris (strain TIE-1): aroA, 3-phosphoshikimate 1-carboxyvinyltransferase (B3Q5Z7; physiological direction left-to-right; by sequence model)
- Rhodospirillum rubrum (strain ATCC 11170 / ATH 1.1.1 / DSM 467 / LMG 4362 / NCIMB 8255 / S1): aroA, 3-phosphoshikimate 1-carboxyvinyltransferase (Q2RXP5; physiological direction left-to-right; by sequence model)
- Roseiflexus castenholzii (strain DSM 13941 / HLO8): aroA, 3-phosphoshikimate 1-carboxyvinyltransferase (A7NJA5; physiological direction left-to-right; by sequence model)
- Roseiflexus sp. (strain RS-1): aroA, 3-phosphoshikimate 1-carboxyvinyltransferase (A5UZF9; physiological direction left-to-right; by sequence model)
- Roseobacter denitrificans (strain ATCC 33942 / OCh 114) (Erythrobacter sp. (strain OCh 114)) (Roseobacter denitrificans): aroA, 3-phosphoshikimate 1-carboxyvinyltransferase (Q161H2; physiological direction left-to-right; by sequence model)
- Ruegeria sp. (strain TM1040) (Silicibacter sp.): aroA, 3-phosphoshikimate 1-carboxyvinyltransferase (Q1GK84; physiological direction left-to-right; by sequence model)
- Ruminiclostridium cellulolyticum (strain ATCC 35319 / DSM 5812 / JCM 6584 / H10) (Clostridium cellulolyticum): aroA, 3-phosphoshikimate 1-carboxyvinyltransferase (B8I5M2; physiological direction left-to-right; by sequence model)
- Ruthia magnifica subsp. Calyptogena magnifica: aroA, 3-phosphoshikimate 1-carboxyvinyltransferase (A1AWR5; physiological direction left-to-right; by sequence model)
- Saccharolobus islandicus (strain L.S.2.15 / Lassen #1) (Sulfolobus islandicus): aroA, 3-phosphoshikimate 1-carboxyvinyltransferase (C3MRB5; physiological direction left-to-right; by sequence model)
- Saccharolobus islandicus (strain M.14.25 / Kamchatka #1) (Sulfolobus islandicus): aroA, 3-phosphoshikimate 1-carboxyvinyltransferase (C3MXK4; physiological direction left-to-right; by sequence model)
- Saccharolobus islandicus (strain M.16.27) (Sulfolobus islandicus): aroA, 3-phosphoshikimate 1-carboxyvinyltransferase (C3MZF0; physiological direction left-to-right; by sequence model)
- Saccharolobus islandicus (strain M.16.4 / Kamchatka #3) (Sulfolobus islandicus): aroA, 3-phosphoshikimate 1-carboxyvinyltransferase (C4KIN0; physiological direction left-to-right; by sequence model)
- Saccharolobus islandicus (strain Y.G.57.14 / Yellowstone #1) (Sulfolobus islandicus): aroA, 3-phosphoshikimate 1-carboxyvinyltransferase (C3N7H2; physiological direction left-to-right; by sequence model)
- Saccharolobus islandicus (strain Y.N.15.51 / Yellowstone #2) (Sulfolobus islandicus): aroA, 3-phosphoshikimate 1-carboxyvinyltransferase (C3NG04; physiological direction left-to-right; by sequence model)
- Saccharolobus solfataricus (strain ATCC 35092 / DSM 1617 / JCM 11322 / P2) (Sulfolobus solfataricus): aroA, 3-phosphoshikimate 1-carboxyvinyltransferase (Q980I5; physiological direction left-to-right; by sequence model)
- Saccharomyces cerevisiae (strain ATCC 204508 / S288c) (Baker's yeast): ARO1, Pentafunctional AROM polypeptide (P08566; by sequence model)
- Saccharomyces cerevisiae (strain JAY291) (Baker's yeast): ARO1, Pentafunctional AROM polypeptide (C7GIN5; by sequence model)
- Saccharomyces cerevisiae (strain Lalvin EC1118 / Prise de mousse) (Baker's yeast): ARO1, Pentafunctional AROM polypeptide (C8Z543; by sequence model)
- Saccharomyces cerevisiae (strain RM11-1a) (Baker's yeast): ARO1, Pentafunctional AROM polypeptide (B3LGE9; by sequence model)
- Saccharomyces cerevisiae (strain YJM789) (Baker's yeast): ARO1, Pentafunctional AROM polypeptide (A6ZY89; by sequence model)
- Saccharopolyspora erythraea (strain ATCC 11635 / DSM 40517 / JCM 4748 / NBRC 13426 / NCIMB 8594 / NRRL 2338): aroA, 3-phosphoshikimate 1-carboxyvinyltransferase (A4FNI0; physiological direction left-to-right; by sequence model)
- Salinibacter ruber (strain DSM 13855 / M31): aroA, 3-phosphoshikimate 1-carboxyvinyltransferase (Q2S4R9; physiological direction left-to-right; by sequence model)
- Salmonella agona (strain SL483): aroA, 3-phosphoshikimate 1-carboxyvinyltransferase (B5F161; physiological direction left-to-right; by sequence model)
- Salmonella arizonae (strain ATCC BAA-731 / CDC346-86 / RSK2980): aroA, 3-phosphoshikimate 1-carboxyvinyltransferase (A9MHX5; physiological direction left-to-right; by sequence model)
- Salmonella choleraesuis (strain SC-B67): aroA, 3-phosphoshikimate 1-carboxyvinyltransferase (Q57R23; physiological direction left-to-right; by sequence model)
- Salmonella dublin (strain CT_02021853): aroA, 3-phosphoshikimate 1-carboxyvinyltransferase (B5FQ51; physiological direction left-to-right; by sequence model)
- Salmonella enteritidis PT4 (strain P125109): aroA, 3-phosphoshikimate 1-carboxyvinyltransferase (B5QYQ8; physiological direction left-to-right; by sequence model)
- Salmonella gallinarum: aroA, 3-phosphoshikimate 1-carboxyvinyltransferase (P22299; physiological direction left-to-right; by sequence model)
- Salmonella gallinarum (strain 287/91 / NCTC 13346): aroA, 3-phosphoshikimate 1-carboxyvinyltransferase (B5R8J5; physiological direction left-to-right; by sequence model)
- Salmonella heidelberg (strain SL476): aroA, 3-phosphoshikimate 1-carboxyvinyltransferase (B4TD38; physiological direction left-to-right; by sequence model)
- Salmonella newport (strain SL254): aroA, 3-phosphoshikimate 1-carboxyvinyltransferase (B4T142; physiological direction left-to-right; by sequence model)
- Salmonella paratyphi A (strain AKU_12601): aroA, 3-phosphoshikimate 1-carboxyvinyltransferase (B5BBP9; physiological direction left-to-right; by sequence model)
- Salmonella paratyphi A (strain ATCC 9150 / SARB42): aroA, 3-phosphoshikimate 1-carboxyvinyltransferase (Q5PGG5; physiological direction left-to-right; by sequence model)
- Salmonella paratyphi B (strain ATCC BAA-1250 / SPB7): aroA, 3-phosphoshikimate 1-carboxyvinyltransferase (A9N7V6; physiological direction left-to-right; by sequence model)
- Salmonella paratyphi C (strain RKS4594): aroA, 3-phosphoshikimate 1-carboxyvinyltransferase (C0PXU4; physiological direction left-to-right; by sequence model)
- Salmonella schwarzengrund (strain CVM19633): aroA, 3-phosphoshikimate 1-carboxyvinyltransferase (B4TRT9; physiological direction left-to-right; by sequence model)
- Salmonella typhi: aroA, 3-phosphoshikimate 1-carboxyvinyltransferase (P19786; physiological direction left-to-right; by sequence model)
- Salmonella typhimurium (strain LT2 / SGSC1412 / ATCC 700720): aroA, 3-phosphoshikimate 1-carboxyvinyltransferase (P07637; physiological direction left-to-right; by sequence model)
- Scheffersomyces stipitis (strain ATCC 58785 / CBS 6054 / NBRC 10063 / NRRL Y-11545) (Yeast) (Pichia stipitis): ARO1, Pentafunctional AROM polypeptide (A3LSZ2; by sequence model)
- Schizosaccharomyces japonicus (strain yFS275 / FY16936) (Fission yeast): aro1, Pentafunctional AROM polypeptide (B6JVD0; by sequence model)
- Schizosaccharomyces pombe (strain 972 / ATCC 24843) (Fission yeast): aro1, Pentafunctional AROM polypeptide (Q9P7R0; by sequence model)
- Sclerotinia sclerotiorum (White mold) (Whetzelinia sclerotiorum): Pentafunctional AROM polypeptide (Q5XNP0; by sequence model)
- Sclerotinia sclerotiorum (strain ATCC 18683 / 1980 / Ss-1) (White mold) (Whetzelinia sclerotiorum): SS1G_13550, Pentafunctional AROM polypeptide (A7F7H0; by sequence model)
- Serratia proteamaculans (strain 568): aroA, 3-phosphoshikimate 1-carboxyvinyltransferase (A8GCH1; physiological direction left-to-right; by sequence model)
